MNXR95035: 4-Methyl-2-oxopentanoate transport, chloroplast

Reaction: 4-methyl-2-oxopentanoate (MNXM404) [side 1] = 4-methyl-2-oxopentanoate (MNXM404) [side 2]
Mass and charge balanced. Transport between compartments.
Compounds:
- 4-methyl-2-oxopentanoate (MNXM404; chebi:17865), C6H9O3, charge -1, SMILES CC(C)CC(=O)C(=O)[O-]

The same reaction in each source database:
- BiGG 4MOPt_h (4-Methyl-2-oxopentanoate transport, chloroplast): 4-Methyl-2-oxopentanoate [chloroplast] = 4-Methyl-2-oxopentanoate [cytosol]
- BiGG 4MOPte (Transport of 4-methyl-2-oxopentanoate): 4-Methyl-2-oxopentanoate [cytosol] = 4-Methyl-2-oxopentanoate [extracellular]
- BiGG 4MOPtm (4-Methyl-2-oxopentanoate transport via diffusion, mitochondria): 4-Methyl-2-oxopentanoate [mitochondrion] = 4-Methyl-2-oxopentanoate [cytosol]
- BiGG EX_4mop_e (Exchange of 4-methyl-2-oxopentanoate): 4-Methyl-2-oxopentanoate [model boundary] = 4-Methyl-2-oxopentanoate [extracellular]
- BiGG SK_4mop_c (Sink 4mop): 4-Methyl-2-oxopentanoate [model boundary] = 4-Methyl-2-oxopentanoate [cytosol]
- ModelSEED rxn11318 (Transport of 4-methyl-2-oxopentanoate; rll_515): 4MOP [inside] = 4MOP [outside]
- ModelSEED rxn13113 (Transport of 4-methyl-2-oxopentanoate, mitochondrial; Transport of 4-methyl-2-oxopentanoate; U119): 4MOP [outside] = 4MOP [inside]
- VMH 4MOPte: 4-methyl-2-oxopentanoate [extracellular] => 4-methyl-2-oxopentanoate [cytosol]
